ugd
Escherichia coli K-12 MG1655, RegulonDB 14.5

Location: 2098447-2099613, reverse strand
Promoter sequences: the transcription start is the capital letter

Genes in order:
1. ugd (b2028): UDP-glucose 6-dehydrogenase

Transcription units:
- ugd; repressed by Nac. Weak evidence.
